1,2-di-(9Z-octadecenoyl)-sn-glycero-3-phospho-N-methylethanolamine (cpd41468) in ModelSEED biochemistry

formula C42H80NO8P, charge 0; SMILES CCCCCCCC/C=C\CCCCCCCC(=O)OC[C@H](COP(=O)([O-])OCC[NH2+]C)OC(=O)CCCCCCC/C=C\CCCCCCCC; InChIKey LPXFOQGBESUDAX-NLEYBKGJSA-N

Synonyms: (2R)-2,3-bis{[(9Z)-octadec-9-enoyl]oxy}propyl 2-(methylazaniumyl)ethyl phosphate; 1,2-di-(9Z-octadecenoyl)-sn-glycero-3-phospho-N-methylethanolamine zwitterion; 1,2-dioleoyl-sn-glycero-3-phosphoethanolamine-N-methyl

ChEBI 85679

Formed in:
- S-Adenosyl-L-methionine + 1,2-(9Z-octadecenoyl)-sn-glycero-3-phosphoethanolamine <=> S-Adenosyl-homocysteine + H+ + 1,2-di-(9Z-octadecenoyl)-sn-glycero-3-phospho-N-methylethanolamine (rxn56960)
Consumed in:
- S-Adenosyl-L-methionine + 1,2-di-(9Z-octadecenoyl)-sn-glycero-3-phospho-N-methylethanolamine <=> S-Adenosyl-homocysteine + H+ + 1,2-di-(9Z-octadecenoyl)-sn-glycero-3-phospho-N,N-dimethylethanolamine (rxn52216)